Organism: Arabidopsis thaliana
Source: miRTarBase
Content: experimentally tested microRNA to target interactions; genes are those of the organism named

Repressed targets with strong evidence (2):
- CSD1 (copper/zinc superoxide dismutase 1): Western blot (site AAGGGGUUUCCUGAGAUCACA); PMID 18392778
- CSD2 (copper/zinc superoxide dismutase 2): Western blot (site UGCGGGUGACCUGGGAAACAUA); Western blot, 5""RACE, Northern blot, Other (site CGUCAUGCGGGUGACCUGGGAAACAUAAAUGCCAAU); PMID 18392778, 20400846

Weak evidence from "5""""RACE, Northern blot", PMID 20400846 (1):
CCS

microRNA: ath-miR398c-3p
